Proteostasis Deregulation in Neurodegeneration and Its Link with Stress Granules: Focus on the Scaffold and Ribosomal Protein RACK1
Proteostasis Deregulation in Neurodegeneration and Its Link with Stress Granules: Focus on the Scaffold and Ribosomal Protein RACK1. Mirco Masi, et al. Cells. 2022 Aug;11(16):2590. PMC9406587, F3

The unfolded protein response (UPR) and the integrated stress response (ISR). The accumulation of misfolded proteins in the ER leads to ER stress, which triggers intracellular stress sensors (UPR and/or ISR sensors) that can activate stress response pathways to maintain ER homeostasis. However, an excessive unresolved or chronic ER stress can trigger apoptosis responses leading to a different cell fate. The UPR sensors (PERK, IRE1α and ATF6) reside in the ER membrane, while ISR sensors (i.e., PKR, GCN2 and HRI) are cytoplasmic kinases that respond to different stressors than those of the UPR. The UPR and ISR pathways converge at the PERK sensor which, after its dimerization, halts global translation by phosphorylating eIF2α on Ser51. The IRE1α features a cytoplasmic kinase domain and RNase domain; upon dimerization and auto-phosphorylation, IRE1α induces its kinase and endoribonuclease activities, leading to unconventional splicing of X-box-binding protein-1 (XBP1) mRNA []. In this regard, RACK1 (receptor for activated C kinase 1) has been reported to activate IRE1α-XBP1 signaling pathway and induce neuroprotection in rat models [], and the IRE1α-RACK1 axis has been shown to orchestrate cytoprotective responses after ER stress []. The ATF6 has a cytoplasmic domain which, upon ER stress, is processed in the Golgi apparatus, and an ATF6 fragment is released in the cytoplasm. After its activation, the UPR pathway induces central transcription factors ATF6, XBP1, and ATF4 that are redirected to the nucleus to mediate the expression of UPR downstream targets [].

Automatic matches of the figure's words to Homo sapiens gene names (unchecked): ATF4, XBP1, ATF6, ELF2, RACK1, MTOR
Automatic matches of the figure's words to Mus musculus gene names (unchecked): Atf4, Xbp1, Atf6, Elf2, Rack1, Mtor
